Organism: Nitrosospira multiformis (strain ATCC 25196 / NCIMB 11849 / C 71)

Member: Phosphatidylglycerol--prolipoprotein diacylglyceryl transferase, gene lgt (Nmul_A0348), UniProt Q2YC65, EC 2.5.1.145
  L-cysteinyl-[prolipoprotein] + a 1,2-diacyl-sn-glycero-3-phospho-(1'-sn-glycerol) = an S-1,2-diacyl-sn-glyceryl-L-cysteinyl-[prolipoprotein] + sn-glycerol 1-phosphate + H(+) [RHEA:56712]
  Location: Cell inner membrane; Multi-pass membrane protein
  Evidence for the pathway: by sequence model

Pathway: lipoprotein biosynthesis (diacylglyceryl transfer) (protein modification) in Nitrosospira multiformis (strain ATCC 25196 / NCIMB 11849 / C 71).
